MDC1-p53BP1-SMC1 complex
Homo sapiens, CORUM

Interaction of MDC1 with 53BP1 and SMC1 is unaffected by DNA damage.

Functions: cell cycle checkpoint signaling; DNA binding; nucleus; DNA repair
Purification: anti bait coimmunoprecipitation
Reference: PMID 12607005

Subunits (3):
- SMC1A (structural maintenance of chromosomes 1A): Structural maintenance of chromosomes protein 1A
- TP53BP1 (tumor protein p53 binding protein 1): TP53-binding protein 1
- MDC1 (mediator of DNA damage checkpoint 1): Mediator of DNA damage checkpoint protein 1
